MNXR123687: RXN66-167.c

Reaction: cotinine methonium ion (MNXM731440) = (-)-cotinine (MNXM737419)
Not balanced or not checked.

The same reaction in each source database:
- MetaCyc RXN66-167: cotinine => cotinine methonium ion
- ModelSEED rxn26823 (RXN66-167.c): cotinine = N-methylcotininium ion
